AMP biosynthesis via de novo pathway in Aspergillus nidulans (strain FGSC A4 / ATCC 38163 / CBS 112.46 / NRRL 194 / M139) (Emericella nidulans)

Class: Purine metabolism

Sub-pathway: AMP from IMP
Step 1 of 2: Adenylosuccinate synthetase, gene adB, UniProt Q5BEY7, EC 6.3.4.4
  IMP + L-aspartate + GTP = N(6)-(1,2-dicarboxyethyl)-AMP + GDP + phosphate + 2 H(+) [RHEA:15753]
  Cofactors: Mg(2+)
  Location: Cytoplasm
  Evidence for the pathway: by sequence model
